Type: synthetic organic

Targets:
1. RXFP3 [RXFP3] (agonist; pEC50 5.6; human; PMID 34946593)
2. RXFP4 [RXFP4] (agonist; pEC50 4.5; human; PMID 34946593)

Ligand: WNN0109-C011